Organism: Pseudomonas aeruginosa PAO1
Location: Unknown
General function: cellular protein metabolic process
Specific function: RNA binding

Protein: SmpB protein (smpB, PA4768)